(4-O-methyl)-D-glucuronate---lignin ester hydrolase
KEGG reaction R12748

Equation
4-O-Methyl-D-glucopyranuronate ester + H2O <=> 4-O-Methyl-D-glucuronic acid + Alcohol

Compounds
- H2O (C00001, H2O)
- Alcohol (C00069, HOR)
- 4-O-Methyl-D-glucopyranuronate ester (C22373)
- 4-O-Methyl-D-glucuronic acid (C22374, C7H12O7)

Enzymes
- (4-O-methyl)-D-glucuronate---lignin esterase (EC 3.1.1.117)
